A biochemical reaction

Equation
Linoleoyl-[glycerolipid] + 2 Ferrocytochrome b5 + Oxygen + 2 H+ <=> gamma-Linolenoyl-[glycerolipid] + 2 Ferricytochrome b5 + 2 H2O

Compounds
  H2O (C00001, H2O)
  Oxygen (C00007, O2)
  H+ (C00080, H)
  Ferricytochrome b5 (C00996)
  Ferrocytochrome b5 (C00999)
  Linoleoyl-[glycerolipid] (C21529, C18H31OR)
  gamma-Linolenoyl-[glycerolipid] (C22563)

Substrate-product pairs
  Linoleoyl-[glycerolipid] / gamma-Linolenoyl-[glycerolipid] (RC00917)

This reaction is linoleoyl-[glycerolipid],ferrocytochrome b5:oxygen oxidoreductase (6,7-cis-dehydrogenating).
KEGG reaction R13059

Enzymes
  acyl-lipid (9-3)-desaturase (EC 1.14.19.47)

Orthologs
  acyl-lipid Delta6-acetylenase / acyl-lipid (9-3)-desaturase (ACET6, DES6, K21737)
